Compound: Zapoterin
KEGG compound C08788

Properties:
Formula: C26H30O8
Exact mass: 470.1941
Mol weight: 470.51

Classification:
Phytochemical compounds > Terpenoids > Triterpenoids (C30) > Others

Cross-references:
CAS: 23885-43-0
PubChem: 10981
ChEBI: 10105
KNApSAcK: C00003736
J-GLOBAL: J126.741H
